a 2-iminocarboxylate + H2O = a 2-oxocarboxylate + NH4(+)
Rhea reaction RHEA:78803

Left side:
- a 2-iminocarboxylate [a 2-iminiocarboxylate]: CHEBI:229578; formula C2H2NO2R, charge 0; SMILES *C(=[NH2+])C(=O)[O-]
- H2O [water]: CHEBI:15377; formula H2O, charge 0; SMILES O
Right side:
- a 2-oxocarboxylate [2-oxo monocarboxylic acid anion]: CHEBI:35179; formula C2O3R, charge -1; SMILES [1*]C(=O)C(=O)[O-]
- NH4(+) [ammonium]: CHEBI:28938; formula H4N, charge 1; SMILES [NH4+]
Reaction SMILES (left to right): *C(=[NH2+])C(=O)[O-].[H]O[H]>>[1*]C(=O)C(=O)[O-].[H][N+]([H])([H])[H]
Status: approved, chemically balanced.
Comment: RHEA:78803 part of RHEA:21816 This reaction can occur spontaneously.

Literature: PMID:29326945, PMID:10876160
